Organism: Bos taurus
Type: enzyme
EC: 3.1.1.3, 3.1.1.5, 3.1.1.32
General function: Involved in heparin binding
Specific function: Hepatic lipase has the capacity to catalyze hydrolysis of phospholipids, mono-, di-, and triglycerides, and acyl-CoA thioesters. It is an important enzyme in HDL metabolism. Hepatic lipase binds heparin (By similarity).

Reactions
TG(16:0/16:0/16:0)[iso] + Water => DG(16:0/16:0/0:0) + Palmitic acid
DG(16:0/16:0/0:0) + Water => Palmitic acid + MG(0:0/16:0/0:0)
MG(0:0/16:0/0:0) + Water => Glycerol + Palmitic acid

Pathways
Glycerolipid Metabolism (SMP0087230)

Associated metabolites
Heparin

Protein: Hepatic triacylglycerol lipase (gene LIPC, UniProt Q3SZ79, BMDBP00235)